APC mediates biased signaling of PAR1
The Domino Effect Triggered by the Tethered Ligand of the Protease Activated Receptors. Xu Han, et al. Thromb Res. ;196:87-98. PMC7686079, F4

Thrombin cleaves PAR1 at the R41-S42 site, which generates the tethered ligand 42SFLLRN and primarily initiates G-protein signaling pathways. This canonical pathway in endothelial cells leads to proinflammatory signaling and barrier disruption and increased cell permeability. In contrast, activated by thrombomodulin (TM)-bound thrombin, EPCR-bound APC cleaves PAR1 at a noncanonical site, R46-N47. The APC-cleaved tethered ligand preferentially initiates a β-arrestin pathways and anti-inflammatory response and endothelial barrier protection.

Candidate Homo sapiens genes, from OCR of the figure and alias matching: RHOA, APC, RAC1, PC
